Pentose phosphate pathway in Pasteurella multocida (strain Pm70)

Class: Carbohydrate degradation

Member: Transketolase 1, gene tktA (PM1242), UniProt P57927, EC 2.2.1.1
  D-sedoheptulose 7-phosphate + D-glyceraldehyde 3-phosphate = aldehydo-D-ribose 5-phosphate + D-xylulose 5-phosphate [RHEA:10508]
  Cofactors: Mg(2+), Ca(2+), Mn(2+), Co(2+), thiamine diphosphate
  Evidence for the pathway: curator inference
Member: Transketolase 2, gene tktB (PM1638), UniProt P57958, EC 2.2.1.1
  D-sedoheptulose 7-phosphate + D-glyceraldehyde 3-phosphate = aldehydo-D-ribose 5-phosphate + D-xylulose 5-phosphate [RHEA:10508]
  Cofactors: Mg(2+), Ca(2+), Mn(2+), Co(2+), thiamine diphosphate
  Function: Catalyzes the transfer of a two-carbon ketol group from a ketose donor to an aldose acceptor, via a covalent intermediate with the cofactor thiamine pyrophosphate (By similarity). Thus, catalyzes the reversible transfer of a two-carbon ketol group from sedoheptulose-7-phosphate to glyceraldehyde-3-phosphate, producing xylulose-5-phosphate and ribose-5-phosphate (By similarity).
  Evidence for the pathway: curator inference

Sub-pathway: D-ribose 5-phosphate from D-ribulose 5-phosphate (non-oxidative stage)
Step 1 of 1: Ribose-5-phosphate isomerase A, gene rpiA (PM1670), UniProt P57961, EC 5.3.1.6
  aldehydo-D-ribose 5-phosphate = D-ribulose 5-phosphate [RHEA:14657]
  Function: Catalyzes the reversible conversion of ribose-5-phosphate to ribulose 5-phosphate.
  Evidence for the pathway: by sequence model

Sub-pathway: D-glyceraldehyde 3-phosphate and beta-D-fructose 6-phosphate from D-ribose 5-phosphate and D-xylulose 5-phosphate (non-oxidative stage)
Step 2 of 3: Transaldolase A, gene talA (PM1602), UniProt Q9CKL0, EC 2.2.1.2
  D-sedoheptulose 7-phosphate + D-glyceraldehyde 3-phosphate = D-erythrose 4-phosphate + beta-D-fructose 6-phosphate [RHEA:17053]
  Location: Cytoplasm
  Evidence for the pathway: by sequence model
Step 2 of 3: Transaldolase B, gene talB (PM1639), UniProt Q9CKH9, EC 2.2.1.2
  D-sedoheptulose 7-phosphate + D-glyceraldehyde 3-phosphate = D-erythrose 4-phosphate + beta-D-fructose 6-phosphate [RHEA:17053]
  Location: Cytoplasm
  Function: Transaldolase involved in the non-oxidative phase in the pentose phosphate pathway. Catalyzes the reversible conversion of sedoheptulose-7-phosphate and D-glyceraldehyde 3-phosphate into erythrose-4-phosphate and beta-D-fructose 6-phosphate. Transaldolase is important for the balance of metabolites in the pentose-phosphate pathway.
  Evidence for the pathway: by sequence model
